GBP2 (SGD:S000000517)
GO-CAM causal activity model. Organism: Saccharomyces cerevisiae S288C.

Annotated activities:
- GBP2 has chromatin binding [direct assay: PMID 14769921]
- GBP2 has mRNA binding [direct assay: PMID 14769921]
- GBP2 acts in telomere maintenance [direct assay: PMID 12519786]
- GBP2 acts in nuclear mRNA surveillance [mutant phenotype: PMID 24452287]
- GBP2 acts in poly(A)+ mRNA export from nucleus [mutant phenotype: PMID 12634846]
- GBP2 has single-stranded telomeric DNA binding [direct assay: PMID 7777547]
Other statements:
- GBP2 (located in cytoplasmic stress granule) [direct assay: PMID 18981231]
- GBP2 (located in cytoplasmic stress granule) [high throughput direct assay: PMID 26777405]
- GBP2 (located in cytosol) [direct assay: PMID 22932476]
- GBP2 (located in nucleus) [direct assay: PMID 22932476]